7'-O-demethylcephaeline (cpd32654) in ModelSEED biochemistry

formula C27H38N2O4, charge 2, mass 454.608; SMILES CC[C@H]1C[NH+]2CCc3cc(OC)c(OC)cc3[C@@H]2C[C@@H]1C[C@H]1[NH2+]CCc2cc(O)c(O)cc21; InChIKey HGQNZTBYUKKJLH-IKPGRFEGSA-P

MetaCyc CPD-14818

Formed in:
- Dopamine + protoemetine => H2O + 7'-O-demethylcephaeline (rxn48053)
Consumed in:
- S-Adenosyl-L-methionine + 7'-O-demethylcephaeline <=> S-Adenosyl-homocysteine + H+ + Cephaeline (rxn45747)